MNXR159987: O-antigen group O:48 polymerase yielding a very long O antigen chain length (100 repeat units)

Reaction: Periplasmic O antigen group O:48 polysaccharide with a very long chain length (100 repeat units) + 99 undecaprenyl diphosphate = 100 Cytoplasmic O antigen group O:48 repeat unit on undecaprenyl diphosphate carrier
Not balanced or not checked.
Compounds:
- Periplasmic O antigen group O:48 polysaccharide with a very long chain length (100 repeat units) (MNXM1092354; biggM:OA48_VL)
- undecaprenyl diphosphate (MNXM1364680; chebi:53042), C55H92O7P2, charge 0, SMILES CC(C)=CCCC(C)=CCCC(C)=CCCC(C)=CCCC(C)=CCCC(C)=CCCC(C)=CCCC(C)=CCCC(C)=CCCC(C)=CCCC(C)=CCOP(=O)(O)OP(=O)(O)O
- Cytoplasmic O antigen group O:48 repeat unit on undecaprenyl diphosphate carrier (MNXM1094395; biggM:udcpdpgalnac_a1_3_fucnam_a2_3_neu5acOac)

The same reaction in each source database:
- BiGG OA48PVL (O-antigen group O:48 polymerase yielding a very long O antigen chain length (100 repeat units)): 99 Undecaprenyl diphosphate + Periplasmic O antigen group O:48 polysaccharide with a very long chain length (100 repeat units) = 100 Cytoplasmic O antigen group O:48 repeat unit on undecaprenyl diphosphate carrier
